Complex: Tamalin-mGluR1a complex
Species: Rattus norvegicus
Database: CORUM
Description: The authors show that tamalin causes an increase in not only cell-surface expression of mGluR1a in transfected cells but also in neuritic distribution of endogenous mGluR5 in cultured hippocampal neurons.
Functions: intracellular protein transport; protein targeting; protein transport; glutamate receptor signaling pathway
Cell line: brain
Purification: coimmunoprecipitation; two hybrid
Reference: PMID 11850456

Subunits (2):
- Grm1 (glutamate metabotropic receptor 1): Metabotropic glutamate receptor 1 
- Tamalin (trafficking regulator and scaffold protein tamalin): General receptor for phosphoinositides 1-associated scaffold protein
